One subsystem of Kluyveromyces_marxianus-GEM, a genome-scale metabolic model of Kluyveromyces marxianus: 3 reactions.

reaction | equation | compartment | EC | gene rule | PMID
Fructose 1-6-biphosphate conversions (beta-D-Fructose1,6-phosphate=>Fructose1,6-phosphate) | beta-D-fructose 1,6-bisphosphate + 4 H+ => D-fructose 1,6-bisphosphate | cytoplasm | - | - | -
Fructose 6-phosphate conversions (beta-D-Fructose6-phosphate=>Fructose6-phosphate) | beta-D-fructose 6-phosphate => D-fructose 6-phosphate | cytoplasm | - | - | -
Fructose conversions (beta-D-Fructose=>D-Fructose) | beta-D-fructose => D-fructose | cytoplasm | - | - | -

Subsystem: Isomerization reactions